Organism: Homo sapiens

Complexes listed under this subunit:
- [this subunit] x2 [PDB; PDB:7p5j]

Subunit: TTYH1